CMP-N-acetylneuraminate + Galactosylgloboside <=> CMP + Monosialylgalactosylgloboside
KEGG reaction R05967

Equation
CMP-N-acetylneuraminate + Galactosylgloboside <=> CMP + Monosialylgalactosylgloboside

Pathways
Glycosphingolipid biosynthesis - globo and isoglobo series (map00603)
Metabolic pathways (map01100)

Enzymes
2.4.99.3 Transferred to (EC 2.4.3.2)

Orthologs
beta-galactoside alpha-2,3-sialyltransferase (sialyltransferase 4A) (ST3GAL1, K00780): human ST3GAL1
beta-galactoside alpha-2,3-sialyltransferase (sialyltransferase 4B) (ST3GAL2, K03368): human ST3GAL2
